Reaction: (11E,13Z)-icosa-11,14-dienoate (MNXM30419) + NADPH (MNXM738702) = NADP(+) (MNXM5) + isopimara-7,15-dienal (MNXM734844) + H2O (WATER)
Not balanced or not checked.

The same reaction in each source database:
- ModelSEED: H2O + NADP + 4 H+ + Isopimaradienal = NADPH + (11E,13Z)-eicosadienoate

Names: aldehyde dehydrogenase [NAD(P)+]; ALDEHYDE-DEHYDROGENASE-NADORNOP+-RXN.c.metaexp.CPD-8728_CPD-9844_NADP_NADPH; ALDH; aldehyde:NAD(P)+ oxidoreductase; aldehyde dehydrogenase [NAD(P)(+)]
EC numbers: 1.2.1.5 (aldehyde dehydrogenase [NAD(P)(+)])
Source identifiers: ModelSEED rxn36639
MetaNetX MNXR181949
